A KEGG ortholog group

Pathways:
* Viral replication (map03240)

The ortholog described above: Respirovirus phosphoprotein
KEGG ortholog K25339
Symbol: P
